GLUD2 (glutamate dehydrogenase 2)
Signalling relations curated in SPIKE. Organism: Homo sapiens.

Interacts with: TOM1L1 (IP) [PMID 16169070]; KPNA6 (IP) [PMID 16713569]; KPNA5 (IP) [PMID 16713569]